A KEGG ortholog group

[Pathways]
- Neuroactive ligand-receptor interaction (map04080)
- Circadian entrainment (map04713)

[Diseases]
- Type 2 diabetes mellitus (H00409)

[Functional classification]
- KEGG Orthology (KO) > Brite Hierarchies > Protein families: signaling and cellular processes > G protein-coupled receptors
- G protein-coupled receptors > Rhodopsin family > Others > Melatonin

This ortholog is melatonin receptor type 1B.
KEGG ortholog K04286
Symbol: MTNR1B

[Genes in model organisms]
- Homo sapiens (human): MTNR1B
- Mus musculus (house mouse): Mtnr1b
- Rattus norvegicus (rat): Mtnr1b
- Danio rerio (zebrafish): mtnr1bb, mtnr1ba

[Cross-references]
- GO: 0008502

[References]
- Reppert SM et al. Molecular characterization of a second melatonin receptor expressed in human retina and brain: the Mel1b melatonin receptor. Proc Natl Acad Sci U S A 92:8734-8 (1995) PMID:7568007
